Reactions and enzymes of one metabolic pathway
- hydroxyethylthiazole kinase (EC 2.7.1.50) [Saccharomyces cerevisiae S288C THI6; Escherichia coli K-12 thiM; Arabidopsis thaliana THIM; Bacillus subtilis subsp. subtilis str. 168 thiM]: ATP + 4-methyl-5-(2-hydroxyethyl)thiazole = ADP + 4-methyl-5-(2-phosphooxyethyl)thiazole
   note: natural substrates
   ids: KEGG R04448; MetaCyc THIAZOLSYN3-RXN; BRENDA BR47785
- thiamine phosphate synthase (EC 2.5.1.3) [Saccharomyces cerevisiae S288C THI6; Escherichia coli K-12 thiE; Arabidopsis thaliana TH1; Bacillus subtilis subsp. subtilis str. 168 thiE]: 4-amino-2-methyl-5-(diphosphooxymethyl)pyrimidine + 4-methyl-5-(2-phosphooxyethyl)thiazole = diphosphate + thiamine phosphate
   note: natural substrates
   ids: KEGG R03223; MetaCyc THI-P-SYN-RXN; SABIO-RK 3049; BRENDA BR51526
- alkaline phosphatase (EC 3.1.3.1) [Homo sapiens ALPP, ALPI, ALPG, ALPL; Mus musculus Iap, Alpg, Alpl; Saccharomyces cerevisiae S288C PHO8; Escherichia coli K-12 phoA; Bacillus subtilis subsp. subtilis str. 168 phoB, phoA, phoD]; thiamine phosphate phosphatase (EC 3.1.3.100) [Arabidopsis thaliana At4g29530, TH2]; acid phosphatase (EC 3.1.3.2) [Homo sapiens ACP7, ACP5, ACP1, ACP2, ACP3; Mus musculus Acp7, Acp5, Acp1, Acp2, Acp3; Saccharomyces cerevisiae S288C PHO3, PHO5, PHO11, PHO12, DIA3, LTP1; Escherichia coli K-12 aphA; Arabidopsis thaliana PAP10, PAP11, PAP12, PAP13, PAP15, PAP17, PAP18, PAP19, PAP20, PAP21, PAP22, PAP23]: thiamine phosphate + H2O = thiamine + phosphate
   note: natural substrates
   ids: KEGG R02135; MetaCyc RXNQT-4191; BRENDA BR51620
- thiamine diphosphokinase (EC 2.7.6.2) [Saccharomyces cerevisiae S288C THI80; Arabidopsis thaliana TPK1, TPK2; Bacillus subtilis subsp. subtilis str. 168 thiN]: ATP + thiamine = AMP + thiamine diphosphate
   note: natural substrates
   ids: KEGG R00619; MetaCyc THIAMIN-PYROPHOSPHOKINASE-RXN; BRENDA BR47855
- aminopyrimidine aminohydrolase (EC 3.5.99.2) [Saccharomyces cerevisiae S288C THI20; Arabidopsis thaliana TH2, TENA_E; Bacillus subtilis subsp. subtilis str. 168 tenA]: thiamine + H2O = 4-amino-5-hydroxymethyl-2-methylpyrimidine + 5-(2-hydroxyethyl)-4-methylthiazole
   note: natural substrates
   ids: KEGG R02133; MetaCyc THIAMINASE-RXN; BRENDA BR49840
- pyridoxal kinase (EC 2.7.1.35) [Homo sapiens PDXK; Mus musculus Pdxk; Saccharomyces cerevisiae S288C BUD16, BUD17; Escherichia coli K-12 pdxK, pdxY; Arabidopsis thaliana PK; Bacillus subtilis subsp. subtilis str. 168 pdxK]; hydroxymethylpyrimidine kinase (EC 2.7.1.49) [Saccharomyces cerevisiae S288C THI20, THI21; Escherichia coli K-12 thiD; Arabidopsis thaliana TH1; Bacillus subtilis subsp. subtilis str. 168 thiD]; phosphooxymethylpyrimidine kinase (EC 2.7.4.7) [Saccharomyces cerevisiae S288C THI20, THI21; Escherichia coli K-12 thiD; Bacillus subtilis subsp. subtilis str. 168 thiD]: ATP + 4-amino-5-hydroxymethyl-2-methylpyrimidine = ADP + 4-amino-2-methyl-5-(phosphooxymethyl)pyrimidine
   note: natural substrates
   ids: KEGG R03471; MetaCyc OHMETPYRKIN-RXN; SABIO-RK 3265; BRENDA BR47783
- hydroxymethylpyrimidine kinase (EC 2.7.1.49) [Saccharomyces cerevisiae S288C THI20, THI21; Escherichia coli K-12 thiD; Arabidopsis thaliana TH1; Bacillus subtilis subsp. subtilis str. 168 thiD]; phosphooxymethylpyrimidine kinase (EC 2.7.4.7) [Saccharomyces cerevisiae S288C THI20, THI21; Escherichia coli K-12 thiD; Bacillus subtilis subsp. subtilis str. 168 thiD]: ATP + 4-amino-2-methyl-5-(phosphooxymethyl)pyrimidine = ADP + 4-amino-2-methyl-5-(diphosphooxymethyl)pyrimidine
   note: natural substrates
   ids: KEGG R04509; MetaCyc PYRIMSYN3-RXN; BRENDA BR48075
Gene names in square brackets are Swiss-Prot proteins with that EC number.

Pathway: thiamine diphosphate salvage IV (yeast) (MetaCyc pathway; reactions matched in BKMS-react)